Automatic matches of the figure's words to Homo sapiens gene names (unchecked): PUM2, BDNF, LIMK1

Caption: The effect of neuronal activity on the function of the miR379-410 cluster member miR-134. (A) Schematic representation of miR379-410 cluster dependent dendritogenesis pathway. Neuronal activity induces Mef2-dependent transcription of microRNAs from the miR379-410 cluster. At least three of them (miR-134, -329 and -381) are necessary for activity-dependent dendritogenesis. The targets of miR-329/381 are unknown. One of the miR-134 targets important for dendritogenesis is Pum2. Enhanced expression of miR-134 blocks Pum2 translation. Reduced Pum2 expression, in turn, allows the synthesis of dendrite growth promoting factors (and/or interferes with the synthesis of inhibiting factors). (B) miR-134 regulates dendritic spine size. Bdnf (neuronal activity) application inhibits the repressive effect of miR-134 on translation of Limk1 mRNA which leads to increased spine size.
Paper: MicroRNA as modulators of neuronal responses. Sharof Khudayberdiev, et al. Commun Integr Biol. 2009 Sep-Oct;2(5):411-413. PMC2775236, F1
Pathway figure: The effect of neuronal activity on the function of the miR379-410 cluster member miR-134
